Role of GRP78 in cellular apoptosis
GRP78 in lung cancer. Shengkai Xia, et al. J Transl Med. 2021;19:118. PMC7981903, F3

Role of GRP78 in cellular apoptosis. In the case of strong and persistent ER stress, GRP78 is upregulated, which promotes the production and release of Ca2+. GRP78 activates UPR signaling to upregulate CHOP and induce cellular apoptosis. Increased [Ca2+] induces apoptosis in a mitochondrial-dependent pathway by increasing Bax and decreasing Bcl-2 expression. In addition, Ca2+ released into the cytoplasm can also activate calpain. Activated calpain promotes the cleavage of caspase-12 and mediates apoptosis through a cascade reaction. JNK is also activated by dimerized IRE1 via TRAF2-ASK1 signaling to induce apoptosis. Persistent ER stress can cause excess ROS production, and high ROS levels can induce ER stress, forming a vicious cycle. GRP78 can reduce the release of mitochondrial cytochrome c to inhibit apoptosis by stabilizing the expression and activity of Raf-1

Text mining of the figure suggests these Homo sapiens genes: TRAF2, EIF2A, ATF4
